Arl4d (MGI:MGI:1933155)
GO-CAM causal activity model. Organism: Mus musculus.

Other statements:
- Arl4d (located in nucleus) [direct assay: PMID 12414990]